Reaction: (R)-carnitine (MNXM1105737) [side 1] + O-Acyl-L-Carnitines (MNXM727537) [side 2] = (R)-carnitine (MNXM1105737) [side 2] + O-Acyl-L-Carnitines (MNXM727537) [side 1]
Mass and charge balanced. Transport between compartments.

The same reaction in each source database:
- ModelSEED: Carnitine [outside] + O-Acyl-L-Carnitines [inside] = Carnitine [inside] + O-Acyl-L-Carnitines [outside]
- ModelSEED: Carnitine [inside] + O-Acyl-L-Carnitines [outside] = Carnitine [outside] + O-Acyl-L-Carnitines [inside]

Names: Transport of L-carnitine and O-acyl-L-carnitine; TRANS-RXN-177.cm; TRANS-RXN-177.cx; TRANS-RXN-177.ce

Source identifiers: ModelSEED rxn27347, ModelSEED rxn27348, ModelSEED rxn39042
MetaNetX MNXR178026
